theobromine:oxygen oxidoreductase (N3-demethylating)
KEGG reaction R07961

Equation
Theobromine + NADH + H+ + Oxygen <=> 7-Methylxanthine + NAD+ + Formaldehyde + H2O

Compounds
  H2O (C00001, H2O)
  NAD+ (C00003, C21H28N7O14P2)
  NADH (C00004, C21H29N7O14P2)
  Oxygen (C00007, O2)
  Formaldehyde (C00067, CH2O)
  H+ (C00080, H)
  Theobromine (C07480, C7H8N4O2)
  7-Methylxanthine (C16353, C6H6N4O2)

Substrate-product pairs
  NAD+ / NADH (RC00001)
  Theobromine / 7-Methylxanthine (RC00334)
  Formaldehyde / Theobromine (RC01797)

Pathways
  Caffeine metabolism (map00232)
  Metabolic pathways (map01100)
  Biosynthesis of secondary metabolites (map01110)
  Microbial metabolism in diverse environments (map01120)

Modules
  Caffeine degradation, caffeine => xanthine (M00915)

Enzymes
  methylxanthine N3-demethylase (EC 1.14.13.179)

Orthologs
  methylxanthine N3-demethylase (ndmB, K21723)

Cross-references
  RHEA: 30322
